hdc (ZFIN:ZDB-GENE-080102-5)
GO-CAM causal activity model. Organism: Danio rerio.

Annotated activities:
- hdc acts causally upstream of or within response to light stimulus [PMID 21885652]
- hdc acts causally upstream of or within axon guidance [PMID 21885652]
- hdc acts causally upstream of or within brain development [PMID 21885652]
- hdc acts causally upstream of or within chemical synaptic transmission [PMID 21885652]